Histone H4-Specific Deacetylation at Active Coding Regions by Hda1C
Histone H4-Specific Deacetylation at Active Coding Regions by Hda1C. Min Kyung Lee, et al. Mol Cells. 2020 Oct 31;43(10):841-847. PMC7604025, F2

(A) Hda1C is recruited to hyperactive genes via its interaction with elongating RNA Pol II, RNA transcripts, and histones. This complex selectively deacetylates histone H4 at coding regions of hyperactive genes to negatively regulate RNA Pol II elongation. In contrast, Hda1C functionally and physically interacts with Tup1 corepressor to preferentially deacetylate histone H3 and repress transcription of stress response genes. (B) Hda1C and the Set2-Rpd3S pathway collaborate to maintain optimal histone acetylation within coding regions and may function at different times on the same genes. Hda1C deacetylates histone H4 at actively transcribing genes through the interaction with elongating RNA Pol II. In contrast, Rpd3S HDAC may deacetylate histones via recognition of H3K36 methylation when the genes are not currently transcribing by RNA Pol II.
